A biochemical reaction

Equation:
3 Malonyl-CoA <=> Phloroglucinol + 3 CoA + 3 CO2

Compounds:
- CoA (C00010, C21H36N7O16P3S)
- CO2 (C00011, CO2)
- Malonyl-CoA (C00083, C24H38N7O19P3S)
- Phloroglucinol (C02183, C6H6O3)

Substrate-product pairs:
- CoA / Malonyl-CoA (RC00004)

This reaction is malonyl-CoA:malonyl-CoA malonyltransferase (decarboxylating, phloroglucinol-forming).
KEGG reaction R10967

Enzymes:
- phloroglucinol synthase (EC 2.3.1.253)

Orthologs:
- phloroglucinol synthase (phlD, K15431)

Cross-references:
- RHEA: 50383
